L-tryptophan biosynthesis in Lachnospira eligens (strain ATCC 27750 / DSM 3376 / VPI C15-48 / C15-B4) (Eubacterium eligens)

Class: Amino-acid biosynthesis

Sub-pathway: L-tryptophan from chorismate
Step 2 of 5: Anthranilate phosphoribosyltransferase, gene trpD (EUBELI_01277), UniProt C4Z111, EC 2.4.2.18
  N-(5-phospho-beta-D-ribosyl)anthranilate + diphosphate = 5-phospho-alpha-D-ribose 1-diphosphate + anthranilate [RHEA:11768]
  Cofactors: Mg(2+)
  Function: Catalyzes the transfer of the phosphoribosyl group of 5-phosphorylribose-1-pyrophosphate (PRPP) to anthranilate to yield N-(5'-phosphoribosyl)-anthranilate (PRA).
  Evidence for the pathway: by sequence model
Step 4 of 5: Indole-3-glycerol phosphate synthase, gene trpC (EUBELI_01304), UniProt C4Z138, EC 4.1.1.48
  1-(2-carboxyphenylamino)-1-deoxy-D-ribulose 5-phosphate + H(+) = (1S,2R)-1-C-(indol-3-yl)glycerol 3-phosphate + CO2 + H2O [RHEA:23476]
  Evidence for the pathway: by sequence model
Step 5 of 5: Tryptophan synthase alpha chain, gene trpA (EUBELI_01301), UniProt C4Z135, EC 4.2.1.20
  (1S,2R)-1-C-(indol-3-yl)glycerol 3-phosphate + L-serine = D-glyceraldehyde 3-phosphate + L-tryptophan + H2O [RHEA:10532]
  Function: The alpha subunit is responsible for the aldol cleavage of indoleglycerol phosphate to indole and glyceraldehyde 3-phosphate.
  Evidence for the pathway: by sequence model
